Organism: Homo sapiens

Steps:

1. Defective GAA does not hydrolyze lysosomal glycogen
Normally, lysosomal alpha-glucosidase (GAA) catalyzes the hydrolysis of alpha(1,4) and alpha(1,6) linkages in glycogen, yielding free glucose and shortened glycogen polymers. A wide variety of GAA mutations reduce or eliminate this catalytic activity, leading to glycogen accumulation in lysosomes. The two missense mutant alleles annotated here encode GAA variants with little or no activity and are associated with the infantile form of the disease (early onset with multiple tissues involved) (Brown et al. 1970; Hermans et al. 1991; Zhong et al. 1991). The defect primarily affects skeletal and cardiac muscle, so the disease event is annotated here as a failure of processing of the muscle (GYG1) form of glycogen.
Failed reaction: it does not take place, and no products form. Normal inputs: 2 H2O + glycogen-GYG1 dimer
Compartment: lysosomal lumen
Defective catalyst: GAA mutants, lacking its normal alpha-glucosidase activity (EC 3.2.1.20)
Where:
  glycogen-GYG1 dimer = complex of 2 glycogen-GYG1, Mn2+
  glycogen-GYG1: with O4'-glucosyl-L-tyrosine at 195
  GAA mutants = any of GAA E521K, GAA M318T
PMID: 8420990, 3049072, 5264799

Participating genes (2): GAA, GYG1

Pathway: GSD II
Reactome R-HSA-5357609

Part of: Glycogen storage diseases

Glycogen storage disease type II (GSD II - Pompe's disease) is caused by mutations that reduce or eliminate the activity of lysosomal alpha-glucosidase (GAA) (Hers 1963). The presentation of GSD II varies with the severity of the mutation: patients with little or no GAA activity are affected shortly after birth and multiple tissues are severely affected. Patients with higher levels of GAA activity present later in life, often with symptoms restricted tocardiac and skeletal muscle (Leslie & Tinkle). At a cellular level, symptoms of the disease are due to accumulation of structurally normal glycogen in lysosomes. Glycogen, thought to enter lysosomes via autophagy, is fully degraded by GAA (Brown et al. 1970), but accumulates if the enzyme is absent or reduced in activity.
The two mutant alleles annotated here are associated with near-complete loss of enzyme activity and early onset of disease (Hermans et al. 1991; Zhong et al. 1991). Many other mutant alleles have been described and their residual activities correlated with disease presentation (e.g., Kroos et al. 2012).
PMID: 1898413, 22644586, 13954110, 5264799, 1652892